A biosynthetic gene cluster
Organism: Salinispora  arenicola  CNS-205 (NCBI taxon 391037)
Biosynthetic class: terpene, Diterpene (precursor GGPP; synthases Sare_1287, Sare_1288)
Locus: CP000850.1, positions 1495978-1499805. Evidence linking the locus to the compound: Heterologous expression [doi:10.1021/np500422d]
Annotation: completeness partial, quality high, entry pending.

GGPP synthase is missing in the terp1 operon. The compound production was not detected in the producer strain under tested conditions. 

Genes, in cluster order
- Sare_1286 (ABV97189.1; 448 aa, + strand): cytochrome P450. predicted role: biosynthetic, additional; domains p450
- Sare_1287 (ABV97190.1; 295 aa, + strand): Terpene synthase metal-binding domain protein. predicted role: biosynthetic; domains Terpene_synth_C
- Sare_1288 (ABV97191.1; 531 aa, + strand): conserved hypothetical protein

References: doi:10.1021/np500422d

This cluster makes Isopimara-8,15-diene, Isopimara-8,15-dien-19-ol (MIBiG BGC0002969).

Compounds
- Isopimara-8,15-diene: C20H32, 272.2504 Da; class Diterpenoid; SMILES C[C@@]1(CCC2=C(C1)CC[C@@H]3[C@@]2(CCCC3(C)C)C)C=C; structure evidence: NMR [doi:10.1021/np500422d]; database ids npatlas:NPA000396
- Isopimara-8,15-dien-19-ol: C20H32O, 288.2453 Da; class Diterpenoid; SMILES C[C@@]1(CCC2=C(C1)CC[C@@H]3[C@@]2(CCC[C@]3(C)CO)C)C=C; structure evidence: NMR [doi:10.1021/np500422d]; database ids npatlas:NPA005460